Pathway figure: Intercalated disc protein XinB is required for Hippo-YAP signaling in the heart
Paper: Intercalated disc protein Xinβ is required for Hippo-YAP signaling in the heart. Haipeng Guo, et al. Nat Commun. 2020;11:4666. PMC7494909, F5
Possible Homo sapiens genes, matched automatically to the figure's text: MST1, LATS1, LATS2, CTNNB1, NF2, CDH2

Caption: Xinβ negatively modulates Hippo-YAP signaling by recruiting phosphorylated NF2 to the sarcolemmal membrane of cardiomyocytes, leading to the reduction of total NF2 protein, repression of Hippo signaling, and the activation of the downstream mediator YAP (left panel). Loss of Xinβ results in activation of Hippo signaling and a reduction of functional YAP levels, which reduces expression of downstream targets.
